Type: complex
Organism: Homo sapiens

Curated causal relations that act on it:
APC2 (Adenomatous polyposis coli protein 2) up-regulates [this complex] by binding.
  Evidence (PMID 9601641; Homo sapiens): Human axin (haxin) binds directly to beta-catenin, gsk3 beta, and apc in vitro, and the endogenous proteins are found in a complex in cells.

AXIN2 (Axin-2) up-regulates the activity of [this complex] by binding.
  Evidence (PMID 10911903; Homo sapiens, brain, kidney, lung): It has been found that a multiprotein complex assembled by the cytoplasmic component conductin induces degradation of cytoplasmic beta-catenin. The complex includes apc, the serine/threonine kinase gsk3 beta, and beta-catenin, which bind to conductin at distinct domains.

CSNK1A1 (Casein kinase I isoform alpha) up-regulates the activity of [this complex] by binding.
  Evidence (PMID 22083140; Homo sapiens): In the absence of secreted wnt ligands, cytosolic beta-catenin is phosphorylated at ser45 by the priming kinase casein kinase 1 (ck1). Consequently, glycogen synthase kinase 3 (gsk3), in complex with axin and adenomatous polyposis coli (apc), phosphorylates beta-catenin at thr41, ser37, and ser33 apc cooperates with axin to promote the phosphorylation of b-catenin by gsk3 [which requires priming phosphorylation by casein kinase 1, alpha-isoform (ck1alpha)]
  Evidence (PMID 19293931; Homo sapiens): In the absence of secreted wnt ligands, cytosolic beta-catenin is phosphorylated at ser45 by the priming kinase casein kinase 1 (ck1). Consequently, glycogen synthase kinase 3 (gsk3), in complex with axin and adenomatous polyposis coli (apc), phosphorylates beta-catenin at thr41, ser37, and ser33 apc cooperates with axin to promote the phosphorylation of b-catenin by gsk3 [which requires priming phosphorylation by casein kinase 1, alpha-isoform (ck1alpha)]

CSNK1D (Casein kinase I isoform delta) up-regulates [this complex] by binding.
  Evidence (PMID 12000790; Homo sapiens): We conclude that a major role of axin in the wnt is to provide the kinase activity that initiates the beta-catenin phosphorylation cascade at s45. This process is mediated by cki, the alfa, delta, or epsilon isoform, all detected in association with axin by lc/ms.

DVL2 (Segment polarity protein dishevelled homolog DVL-2) up-regulates [this complex] by binding.
  Evidence (PMID 17529994; Homo sapiens): Dishevelled (dvl) transduces the wnt signal by interacting with the cytoplasmic axin complex.

FRAT1 (Proto-oncogene FRAT1) up-regulates [this complex] by binding.
  Evidence (PMID 9635432; Homo sapiens): The frat family consists of three members: frat-1, -2, and -3. It has been shown that different sites of frat-1 interact with gsk-3 and dvl-1 and that wnt-1 disintegrates the complex formation of frat-1, dvl-1, and axin, resulting in the activation of the wnt signaling pathway

GNAS (Guanine nucleotide-binding protein G(s) subunit alpha isoforms short) up-regulates [this complex] by binding.
  Evidence (PMID 16293724; Homo sapiens, colonic cancer cell): We show that pge2 stimulates colon cancer cell growth through its heterotrimeric guanine nucleotide-binding protein (g protein) coupled receptor, ep2, by a signaling route that involves the activation of phosphoinositide 3-kinase and the protein kinase akt by free g protein bg subunits and the direct association of the g protein as subunit with the regulator of g protein signaling (rgs) domain of axin.

CDC14B (Dual specificity protein phosphatase CDC14B) up-regulates [this complex] by dephosphorylation.
  Evidence (PMID 18662541; Homo sapiens): The phosphatase cdc14b translocates from the nucleolus to the nucleoplasm and induces the activation of the ubiquitin ligase apc/ccdh1

CSNK1D (Casein kinase I isoform delta) up-regulates [this complex] by phosphorylation.
  Evidence (PMID 12000790; Homo sapiens): We conclude that a major role of axin in the wnt is to provide the kinase activity that initiates the betBeta-catenin phosphorylation cascade at s45 . This process is mediated by cki, the alfa, delta, or ? Isoform, all detected in association with axin by lc/mscomplex of axin and casein kinase i (cki) induces betBeta-catenin phosphorylation at a single site: serine 45 (s45)

CSNK1E (Casein kinase I isoform epsilon) up-regulates [this complex] by phosphorylation.
  Evidence (PMID 12000790; Homo sapiens): We conclude that a major role of axin in the wnt is to provide the kinase activity that initiates the betBeta-catenin phosphorylation cascade at s45. This process is mediated by cki, the alfa, delta, or ? Isoform, all detected in association with axin by lc/ms.

AMER1 (APC membrane recruitment protein 1) up-regulates the activity of [this complex] by relocalization.
  Evidence (PMID 21304492; Homo sapiens): Amer1 binds ck1gamma, recruits axin and gsk3beta to the plasma membrane and promotes complex formation between axin and lrp6.

MACF1 (Microtubule-actin cross-linking factor 1, isoforms 1/2/3/4/5) destabilizes [this complex] (indirect).
  Evidence (PMID 16815997; Homo sapiens, neuron): In the absence of wnt, macf1 associated with a complex that contained axin, betBeta-catenin, gsk3beta, and apc. Upon wnt stimulation, macf1 appeared to be involved in the translocation and subsequent binding of the axin complex to lrp6 at the cell membrane. Macf1 is involved in the translocation of the complex containing axin, Beta-catenin, and gsk3_ but not apc from the cytosol to the cell membrane, where axin and macf1 bind to lrp-5/6. Subsequently, gsk3_ is inactivated by phosphorylation, axin is degraded, and Beta-catenin is released and enters the nucleus, where it can activate the wnt-responsive genes.

MACF1 (Microtubule-actin cross-linking factor 1, isoforms 1/2/3/4/5) down-regulates the activity of [this complex] (indirect).
  Evidence (PMID 16815997; Homo sapiens, neuron): In the absence of wnt, macf1 associated with a complex that contained axin, betBeta-catenin, gsk3beta, and apc. Upon wnt stimulation, macf1 appeared to be involved in the translocation and subsequent binding of the axin complex to lrp6 at the cell membrane. Macf1 is involved in the translocation of the complex containing axin, Beta-catenin, and gsk3_ but not apc from the cytosol to the cell membrane, where axin and macf1 bind to lrp-5/6. Subsequently, gsk3_ is inactivated by phosphorylation, axin is degraded, and Beta-catenin is released and enters the nucleus, where it can activate the wnt-responsive genes.

TNKS (Poly [ADP-ribose] polymerase tankyrase-1) destabilizes [this complex].
  Evidence (PMID 19759537; Homo sapiens, HEK-293 cell): Using a quantitative chemical proteomic approach, we discovered that XAV939 stabilizes axin by inhibiting the poly-ADP-ribosylating enzymes tankyrase 1 and tankyrase 2. Both tankyrase isoforms interact with a highly conserved domain of axin and stimulate its degradation through the ubiquitin-proteasome pathway.

TNKS2 (Poly [ADP-ribose] polymerase tankyrase-2) destabilizes [this complex].
  Evidence (PMID 19759537; Homo sapiens, HEK-293 cell): Using a quantitative chemical proteomic approach, we discovered that XAV939 stabilizes axin by inhibiting the poly-ADP-ribosylating enzymes tankyrase 1 and tankyrase 2. Both tankyrase isoforms interact with a highly conserved domain of axin and stimulate its degradation through the ubiquitin-proteasome pathway.

WNT5A (Protein Wnt-5a) down-regulates the activity of [this complex] (indirect).
  Evidence (PMID 21078818; Homo sapiens): We demonstrate here that prototype canonical wnt3a and noncanonical wnt5a ligands specifically trigger completely unrelated endogenous coreceptors-lrp5/6 and ror1/2, respectively-through a common mechanism that involves their wnt-dependent coupling to the frizzled (fzd) coreceptor and recruitment of shared components, including dishevelled (dvl), axin, and glycogen synthase kinase 3 (gsk3)

WNT5A (Protein Wnt-5a) down-regulates [this complex] (indirect).
  Evidence (PMID 21078818; Homo sapiens): We demonstrate here that prototype canonical wnt3a and noncanonical wnt5a ligands specifically trigger completely unrelated endogenous coreceptors-lrp5/6 and ror1/2, respectively-through a common mechanism that involves their wnt-dependent coupling to the frizzled (fzd) coreceptor and recruitment of shared components, including dishevelled (dvl), axin, and glycogen synthase kinase 3 (gsk3).

DVL1 (Segment polarity protein dishevelled homolog DVL-1) down-regulates the activity of [this complex] by binding.
  Evidence (PMID 20837657; Homo sapiens): In canonical wnt signaling, dsh phosphorylation inhibits the apcaxingsk3 complex, leading to beta-catenin stabilization.
  Evidence (PMID 10196136; Chlorocebus aethiops, COS cell): We have recently found that Dvl-1 directly binds to Axin and that the binding of Dvl-1 to Axin does not affect the interaction of GSK-3beta with Axin. It is possible that the binding of Dvl to Axin induces the structural change of the Axin complex; therefore GSK-3beta does not effectively phosphorylate Axin. This is the first demostration showing that Dvl inhibits the function of GSK-3beta directly.

IGF1 (Insulin-like growth factor 1) down-regulates the activity of [this complex] by binding.
  Evidence (PMID 16039586; Homo sapiens, breast cancer cell, kidney cancer cell): Erk, which is activated by hbx, associates with gsk-3beta through a docking motif ((291)fkfp) of gsk-3beta and phosphorylates gsk-3beta at the (43)thr residue, which primes gsk-3beta for its subsequent phosphorylation at ser9 by p90rsk, resulting in inactivation of gsk-3beta and upregulation of beta-catenin. This pathway is a general signal, as it was also observed in cell lines in which erk-primed inactivation of gsk-3beta was regulated by igf-1, tgf-beta, and receptor tyrosine kinase her2

LPR5/6 (complex: LRP5, LRP6) down-regulates the activity of [this complex] by binding.
  Evidence (PMID 19107203; Homo sapiens; PPPSPxS motif in LRP6/5 must be phosphorylated.): These observations demonstrate that phosphorylated lrp6/5 both recruits and directly inhibits gsk3beta using two distinct portions of its cytoplasmic sequence. binding of wnts to the coreceptors frizzled and lrp6/5 leads to phosphorylation of pppspxs motifs in the lrp6/5 intracellular region and the inhibition of gsk3beta bound to the scaffold protein axin.

LRP6 (Low-density lipoprotein receptor-related protein 6) down-regulates the activity of [this complex] by binding.
  Evidence (PMID 19107203; Homo sapiens; PPPSPxS motif in LRP6/5 must be phosphorylated.): These observations demonstrate that phosphorylated lrp6/5 both recruits and directly inhibits gsk3beta using two distinct portions of its cytoplasmic sequence binding of wnts to the coreceptors frizzled and lrp6/5 leads to phosphorylation of pppspxs motifs in the lrp6/5 intracellular region and the inhibition of gsk3beta bound to the scaffold protein axin.These Observations demonstrate that phosphorylated lrp6/5 both recruits and directly inhibits gsk3beta using two distinct portions of its cytoplasmic sequence.

PPM1A (Protein phosphatase 1A) down-regulates [this complex] by dephosphorylation.
  Evidence (PMID 10644691; Homo sapiens): Pp2c utilizes axin as a substrate both in vitro and in vivo and decreases its half-life. These results indicate that pp2c is a positive regulator of wnt signal transduction and mediates its effects through the dephosphorylation of axin.

AKT (protein family: AKT1, AKT2, AKT3) down-regulates the activity of [this complex] by phosphorylation.
  Evidence (PMID 16293724; Homo sapiens): We show that PGE2 stimulates colon cancer cell growth through its heterotrimeric guanine nucleotide-binding protein (G protein)-coupled receptor, EP2, by a signaling route that involves the activation of phosphoinositide 3-kinase and the protein kinase Akt by free G protein betagamma subunits and the direct association of the G protein alphas subunit with the regulator of G protein signaling (RGS) domain of axin. This leads to the inactivation and release of glycogen synthase kinase 3beta from its complex with axin, thereby relieving the inhibitory phosphorylation of beta-catenin and activating its signaling pathway.

AURKA (Aurora kinase A) down-regulates the activity of [this complex] by phosphorylation.
  Evidence (PMID 19060929; Homo sapiens, MKN-45 cell): The recombinant human aurka protein phosphorylated the gsk-3beta protein at ser 9 in a concentration-dependent manner, in vitro. The phosphorylation of beta-catenin (ser33/37/thr41) by gsk-3beta is known to target beta-catenin towards degradation. In line with our findings, the increase in phospho-gsk-3beta level was accompanied by a significant decrease in beta-catenin phosphorylation (ser33/37/thr41) and accumulation of beta-catenin protein.

ERK1/2 (protein family: MAPK3, MAPK1) down-regulates the activity of [this complex] by phosphorylation.
  Evidence (PMID 28646232; Mus musculus, MEF cell): We demonstrate that insulin-mediated activation of ERK1/2 results in phosphorylation of GSK3β at S9 independently of Akt/mTORC1 activity in Tsc2 null mouse embryonic fibroblasts. In addition, we show that inhibition of ERK1/2 rescues GSK3β activity and restores protein synthesis in Tsc2 −/− MEFs to normal levels

Gbeta (protein family: GNB5, GNB3, GNB1, GNB2, GNB4) down-regulates the activity of [this complex] by phosphorylation.
  Evidence (PMID 28646232; Mus musculus, MEF cell; inferred from 70% family members): We demonstrate that insulin-mediated activation of ERK1/2 results in phosphorylation of GSK3β at S9 independently of Akt/mTORC1 activity in Tsc2 null mouse embryonic fibroblasts. In addition, we show that inhibition of ERK1/2 rescues GSK3β activity and restores protein synthesis in Tsc2 −/− MEFs to normal levels

MAP4K5 (Mitogen-activated protein kinase kinase kinase kinase 5) down-regulates the activity of [this complex] by phosphorylation.
  Evidence (PMID 16914735; Homo sapiens): Gckr can phosphorylate an n-terminal recombinant fusion protein of gsk3beta and enhance the in vivo phosphorylation of gsk3beta on serine 9reduction of gckr expression inhibits wnt3a-induced phosphorylation of gsk3beta at serine 9 and decreases the accumulation of cytosolic _-catenin.

MAPK1 (Mitogen-activated protein kinase 1) down-regulates the activity of [this complex] by phosphorylation.
  Evidence (PMID 28646232; Mus musculus, MEF cell): We demonstrate that insulin-mediated activation of ERK1/2 results in phosphorylation of GSK3β at S9 independently of Akt/mTORC1 activity in Tsc2 null mouse embryonic fibroblasts. In addition, we show that inhibition of ERK1/2 rescues GSK3β activity and restores protein synthesis in Tsc2 −/− MEFs to normal levels

MAPK3 (Mitogen-activated protein kinase 3) down-regulates the activity of [this complex] by phosphorylation.
  Evidence (PMID 28646232; Mus musculus, MEF cell): We demonstrate that insulin-mediated activation of ERK1/2 results in phosphorylation of GSK3β at S9 independently of Akt/mTORC1 activity in Tsc2 null mouse embryonic fibroblasts. In addition, we show that inhibition of ERK1/2 rescues GSK3β activity and restores protein synthesis in Tsc2 −/− MEFs to normal levels

LRP5 (Low-density lipoprotein receptor-related protein 5) destabilizes [this complex] by relocalization.
  Evidence (PMID 11336703; Homo sapiens): Lrp-5, a close homolog of lrp-6 (hey et al., 1998), functions as a coreceptor for wnt proteins in mammalian cells and that it can transduce the canonical wnt signals, at least in part by binding and recruiting axin to membranes

LRP6 (Low-density lipoprotein receptor-related protein 6) destabilizes [this complex] by relocalization.
  Evidence (PMID 18632848; Homo sapiens, HEK-293 cell): The phosphorylation of lrp6 generates a docking site for axin and recruits it to the plasma membrane, where axin is inactivated and/or targeted for degradation by an unknown mechanism.

RNF146 (E3 ubiquitin-protein ligase RNF146) down-regulates the quantity of [this complex] by ubiquitination.
  Evidence (PMID 21799911; Homo sapiens, HEK-293 cell): By RNAi screening, we identified the RNF146 RING-type ubiquitin E3 ligase as a positive regulator of Wnt signaling that operates with tankyrase to maintain low steady-state levels of Axin proteins.

APC (Adenomatous polyposis coli protein) is a component of [this complex].
  Evidence (PMID 9734785; Homo sapiens): Axin, an inhibitor of the wnt pathway, interacts with beta-catenin, gsk-3beta and apc and reduces the beta-catenin level.

AXIN1 (Axin-1) is a component of [this complex].
  Evidence (PMID 9734785; Homo sapiens, colonic cancer cell): Axin, an inhibitor of the wnt pathway, interacts with beta-catenin, gsk-3beta and apc and reduces the beta-catenin level.

GSK3B (Glycogen synthase kinase-3 beta) is a component of [this complex].
  Evidence (PMID 9734785; Homo sapiens, colonic cancer cell): Axin, an inhibitor of the wnt pathway, interacts with beta-catenin, gsk-3beta and apc and reduces the beta-catenin level.

Regulated entity: GSK3B/Axin/APC
Identifier: SIGNOR-C110
Members: AXIN1, APC, GSK3B